Schematic illustration showing two routes of endocytosis of tetrahedral DNA nanostructures (TDN), along with the levels of ten differentially expressed proteins and the inhibition of one caveolae-related route by knocking out of CAV1 in cells
Framework Nucleic Acids as a Nanocontainer for Delivering Heterogeneous Molecular Drugs. Miao Yang, et al. Pharmaceutics. 2026 Apr;18(4). PMC13119169, F8

(a) Schematic illustration showing two routes of endocytosis of tetrahedral DNA nanostructures (TDN), along with the levels of ten differentially expressed proteins and the inhibition of one caveolae-related route by knocking out of CAV1 in cells. The cross symbol (x) symbol represents the artificial blocking or inhibition of the specific intracellular endocytic pathway. Reprinted with permission from Ref. [155]. Copyright © 2021, Wiley-VCH. (b) Schematic diagram showing the formation of DNA tetrahedron and APTB loading of Bai, as well as the processes of recognition, necrocytosis and degranulation in vivo. Reprinted with permission from Ref. [46]. Copyright © 2025, American Chemical Society. (c) Schematic diagram shows the design of tFNA−2WL and tFNA−2WL & Gin, followed by the intra-articular injection in rats, uptake by chondrocytes, and the mechanism of Gin release and cartilage protection against osteoarthritis. The fluorescence intensities of Col II and ACAN (anabolic factors) as well as MMP13 and ADAMTS5 (catabolic factors) reflect the metabolic balance of chondrocytes. tFNA&Gin and tFNA−2WL&Gin inhibited the upregulation of MMP13 and ADAMTS5, while enhancing the expression of Col II and ACAN, indicating that the metabolic balance of the extracellular matrix has been restored. Reprinted with permission from Ref. [44]. Copyright © 2025, The Author(s)

Candidate Homo sapiens genes, from OCR of the figure and alias matching: CAV1, ARFGEF1, ARPC5L, EGFR, SNX5, EEA1, HSPA2, CDC42, RABEP1, ACAN, MMP13
